Increased skeletal muscle glycolysis in DIO mice chronically treated with R118
Global metabolite profiling of mice with high-fat diet-induced obesity chronically treated with AMPK activators R118 or metformin reveals tissue-selective alterations in metabolic pathways. Yonchu Jenkins, et al. BMC Res Notes. 2014;7:674. PMC4182811, Figure 2

Increased skeletal muscle glycolysis in DIO mice chronically treated with R118. Male HFD DIO C57BL/6 mice (21 weeks old, 17 weeks on HFD) were fed using control HFD, HFD formulated with 200 mg/kg R118, or HFD formulated with 5 g/kg metformin (n = 12/group). After five weeks of treatment, liver, skeletal muscle, adipose tissue, and plasma were collected for half of the mice in each group. For the remaining mice, compound-formulated HFD was replaced with control HFD for 24 hours (washout), followed by similar sample collection. Detected changes in skeletal muscle glycolytic intermediates for the drug washout samples are shown mapped onto the glycolysis pathway. Numbers in parentheses indicate relative fold change for drug treatment compared to control HFD. Biochemical data were analyzed using Welch’s two-sample t-tests.

Candidate Homo sapiens genes, from OCR of the figure and alias matching: WDTC1
